RHEA:58968: 1-naphthaldehyde + O2 + H2O = 1-naphthoate + H2O2 + H(+)

Left side:
- 1-naphthaldehyde: CHEBI:52367; formula C11H8O, charge 0; SMILES O=Cc1cccc2ccccc12
- O2 [dioxygen]: CHEBI:15379; formula O2, charge 0; SMILES O=O
- H2O [water]: CHEBI:15377; formula H2O, charge 0; SMILES O
Right side:
- 1-naphthoate: CHEBI:36298; formula C11H7O2, charge -1; SMILES O=C([O-])c1cccc2ccccc12
- H2O2 [hydrogen peroxide]: CHEBI:16240; formula H2O2, charge 0; SMILES OO
- H(+) [hydron]: CHEBI:15378; formula H, charge 1; SMILES [H+]
Reaction SMILES (left to right): [H]C(=O)/C1=C/C=C\C2=C1C=CC=C2.O=O.[H]O[H]>>O=C([O-])/C1=C/C=C\C2=CC=CC=C21.[H]OO[H].[H+]
Status: approved, chemically balanced.
Gene Ontology function: GO:0018488 aryl-aldehyde oxidase activity
Cross-references: MetaCyc RXN-8090
Specific form of: an aromatic aldehyde + O2 + H2O = an aromatic carboxylate + H2O2 + H(+) (RHEA:18569)

Enzymes curated in Swiss-Prot (2 proteins, 1 organisms):
- Arabidopsis thaliana (Mouse-ear cress): AAO4, Aldehyde oxidase 4 (Q7G191; experimental; PMID:28188272); AAO3, Abscisic-aldehyde oxidase (Q7G9P4; physiological direction left-to-right; curator inference; PMID:10972874, PMID:11050171)

Literature: PMID:28188272
